AMP biosynthesis via salvage pathway in Chlamydia trachomatis serovar L2 (strain ATCC VR-902B / DSM 19102 / 434/Bu)

Class: Purine metabolism

Sub-pathway: AMP from ADP
Step 1 of 1: Adenylate kinase, gene adk (CTL0383), UniProt B0B9N6, EC 2.7.4.3
  AMP + ATP = 2 ADP [RHEA:12973]
  Location: Cytoplasm
  Evidence for the pathway: by sequence model
